WDR62 (WD repeat domain 62)
Signalling relations curated in SPIKE. Organism: Homo sapiens.

Interacts with: GABARAPL2 [PMID 20562859]; LRIF1 (Y2H) [PMID 16169070]; MAPK9 (IP) [PMID 16189514]; RALY (Y2H) [PMID 17145710]; TBP (Y2H) [PMID 17145710]; GABARAPL1 [PMID 20562859]; WDR62 (Y2H) [PMID 16169070]; WDR62 (Y2H) [PMID 16169070]; RIF1 (Y2H) [PMID 17145710]